brivaracetam
organism not stated, Comparative Toxicogenomics Database, MeSH C482793

Interactions in context:
- brivaracetam binds to and affects the activity of SV2A protein (PMID 20887370)
